LPS lipid A biosynthesis in Salmonella paratyphi A (strain AKU_12601)

Class: Bacterial outer membrane biogenesis

Member: Bifunctional protein GlmU, gene glmU (SSPA3456), UniProt B5BIN3, EC 2.7.7.23, 2.3.1.157
  alpha-D-glucosamine 1-phosphate + acetyl-CoA = N-acetyl-alpha-D-glucosamine 1-phosphate + CoA + H(+) [RHEA:13725]
  N-acetyl-alpha-D-glucosamine 1-phosphate + UTP + H(+) = UDP-N-acetyl-alpha-D-glucosamine + diphosphate [RHEA:13509]
  Cofactors: Mg(2+)
  Location: Cytoplasm
  Evidence for the pathway: by sequence model
